Organism: Homo sapiens
Source: CollecTRI2
Regulator class: transcription cofactor
Content: signed links from curated resources and from text mining of abstracts (ExTRI2); counts in brackets are statements of an increase or a decrease

Activated targets (2):
- SLC12A3 (solute carrier family 12 member 3): ExTRI2 (2 up, 0 down); PMID 33440155
- SLC12A1 (solute carrier family 12 member 1): ExTRI2 (2 up, 0 down); PMID 33440155

Repressed targets (4):
- CLDN14 (claudin 14): ExTRI2; PMID 33440155
- CTNNB1 (catenin beta 1): ExTRI2 (0 up, 5 down); PMID 24736394, 33000225, 32553120
- HNF4A (hepatocyte nuclear factor 4 alpha): ExTRI2; PMID 24736394
- TFAP2A (transcription factor AP-2 alpha): ExTRI2 (1 up, 4 down); PMID 24736394, 19115315, 33000225, 23541344

Targets with no sign in the literature, given a positive sign by the database's default rules (2):
- CAT (catalase): ExTRI2; PMID 18931968
- CPEB1 (cytoplasmic polyadenylation element binding protein 1): ExTRI2; PMID 18931968

Regulator: KCTD1 (potassium channel tetramerization domain containing 1)
